Reaction: NAD+ + 2,3,4,5-Tetrahydrodipicolinate <-> NADH + H+ + L-2,3-Dihydrodipicolinate (SABIO-RK)

Escherichia coli: 4-hydroxy-tetrahydrodipicolinate reductase (EC 1.17.1.8), dapB (P04036). Source: Expression, purification, and characterization of Escherichia coli dihydrodipicolinate reductase (PMID 7893644).
  L-2,3-Dihydrodipicolinate + H+ + NADH => 2,3,4,5-Tetrahydrodipicolinate + NAD+; recombinant; pH 7.8, 25 °C; Km(NADH) 1.6e-06 ± 5e-07 M
Escherichia coli: 4-hydroxy-tetrahydrodipicolinate reductase (EC 1.17.1.8), dapB (P04036). Source: Three-dimensional structure of Escherichia coli dihydrodipicolinate reductase in complex with NADH and the inhibitor 2,6-pyridinedicarboxylate (PMID 9398235).
  H+ + NADH + L-2,3-Dihydrodipicolinate => NAD+ + 2,3,4,5-Tetrahydrodipicolinate; recombinant; 25 °C; Km(L-2,3-Dihydrodipicolinate) 3.14e-05 ± 3.7e-06 M
  L-2,3-Dihydrodipicolinate + NADH + H+ => 2,3,4,5-Tetrahydrodipicolinate + NAD+
  NADH + H+ + L-2,3-Dihydrodipicolinate => 2,3,4,5-Tetrahydrodipicolinate + NAD+
  L-2,3-Dihydrodipicolinate + NADH + H+ => NAD+ + 2,3,4,5-Tetrahydrodipicolinate
  NADH + L-2,3-Dihydrodipicolinate + H+ => 2,3,4,5-Tetrahydrodipicolinate + NAD+
  H+ + NADH + L-2,3-Dihydrodipicolinate => NAD+ + 2,3,4,5-Tetrahydrodipicolinate; inhibited by Dipicolinic acid; rate law Inhibition; recombinant; 25 °C; Ki(Dipicolinic acid) 5.5e-05 ± 5e-06 M, concentration(Dipicolinic acid) 0 to 0.0004 M
  H+ + L-2,3-Dihydrodipicolinate + NADH => 2,3,4,5-Tetrahydrodipicolinate + NAD+; inhibited by Dipicolinic acid
  L-2,3-Dihydrodipicolinate + H+ + NADH => NAD+ + 2,3,4,5-Tetrahydrodipicolinate; inhibited by Dipicolinic acid
  H+ + NADH + L-2,3-Dihydrodipicolinate => NAD+ + 2,3,4,5-Tetrahydrodipicolinate; inhibited by Dipicolinic acid
  NADH + H+ + L-2,3-Dihydrodipicolinate => NAD+ + 2,3,4,5-Tetrahydrodipicolinate; inhibited by Dipicolinic acid
  H+ + NADH + L-2,3-Dihydrodipicolinate => NAD+ + 2,3,4,5-Tetrahydrodipicolinate
Mycobacterium tuberculosis: 4-hydroxy-tetrahydrodipicolinate reductase (EC 1.17.1.8), dapB (P9WP23). Source: The three-dimensional structures of the Mycobacterium tuberculosis dihydrodipicolinate reductase-NADH-2,6-PDC and -NADPH-2,6-PDC complexes. Structural and mutagenic analysis of relaxed nucleotide specificity (PMID 12962488).
  L-2,3-Dihydrodipicolinate + NADH + H+ => 2,3,4,5-Tetrahydrodipicolinate + NAD+; recombinant; pH 7.8, 25 °C; Km(NADH) 3.2e-06 ± 4e-07 M
  L-2,3-Dihydrodipicolinate + H+ + NADH => 2,3,4,5-Tetrahydrodipicolinate + NAD+
  H+ + NADH + L-2,3-Dihydrodipicolinate => 2,3,4,5-Tetrahydrodipicolinate + NAD+